Left side:
- cytidine(2499) in 23S rRNA: GENERIC:16008; reactive part CMP residue (CHEBI:82748, position 2499)
- S-adenosyl-L-methionine [S-adenosyl-L-methionine zwitterion]: CHEBI:59789; formula C15H23N6O5S, charge 1; SMILES C[S+](CC[C@H]([NH3+])C(=O)[O-])C[C@H]1O[C@@H](n2cnc3c(N)ncnc32)[C@H](O)[C@@H]1O
Right side:
- 5-methylcytidine(2499) in 23S rRNA: GENERIC:16009; reactive part 5-methylcytidine 5'-phosphate residue (CHEBI:74483, position 2499)
- S-adenosyl-L-homocysteine [S-adenosyl-L-homocysteine zwitterion]: CHEBI:57856; formula C14H20N6O5S, charge 0; SMILES Nc1ncnc2c1ncn2[C@@H]1O[C@H](CSCC[C@H]([NH3+])C(=O)[O-])[C@@H](O)[C@H]1O
- H(+) [hydron]: CHEBI:15378; formula H, charge 1; SMILES [H+]
Reaction SMILES (left to right): *O[C@H]1[C@@H](O)[C@H](N2C=CC(N)=NC2=O)O[C@@H]1COP(*)(=O)[O-].C[S+](CC[C@H]([NH3+])C(=O)[O-])C[C@H]1O[C@@H](N2C=NC3=C2N=CN=C3N)[C@H](O)[C@@H]1O>>*O[C@H]1[C@@H](O)[C@H](N2C=C(C)C(N)=NC2=O)O[C@@H]1COP(*)(=O)[O-].NC1=NC=NC2=C1N=CN2[C@@H]1O[C@H](CSCC[C@H]([NH3+])C(=O)[O-])[C@@H](O)[C@H]1O.[H+]
Status: approved, chemically balanced.

Enzymes curated in Swiss-Prot (1 proteins, 1 organisms):
- Deinococcus radiodurans (strain ATCC 13939 / DSM 20539 / JCM 16871 / CCUG 27074 / LMG 4051 / NBRC 15346 / NCIMB 9279 / VKM B-1422 / R1): DR_0049, Ribosomal RNA large subunit methyltransferase DR_0049 (Q9RYA1; experimental; PMID:26590840)

Literature: PMID:26590840

These participants make up RHEA:62012: cytidine(2499) in 23S rRNA + S-adenosyl-L-methionine = 5-methylcytidine(2499) in 23S rRNA + S-adenosyl-L-homocysteine + H(+)
Specific form of: a cytidine in rRNA + S-adenosyl-L-methionine = a 5-methylcytidine in rRNA + S-adenosyl-L-homocysteine + H(+) (RHEA:61484)
